LINC01148 (Homo sapiens): relations recorded in Comparative Toxicogenomics Database

LINC01148 is affected by bisphenol A [PMID 31601247]; fulvestrant [PMID 31601247].